Carcinoembryonic antigen-related cell adhesion molecule 1 (gene CEACAM1, UniProt P13688, HMDBP12673); also called Biliary glycoprotein 1, BGP-1

Organism: Homo sapiens
Specific function: Cell adhesion protein that mediates homophilic cell adhesion in a calcium-independent manner (By similarity). Plays a role as coinhibitory receptor in immune response, insulin action and functions also as an activator during angiogenesis (PubMed:18424730, PubMed:23696226, PubMed:25363763). Its coinhibitory receptor function is phosphorylation- and PTPN6 -dependent, which in turn, suppress signal transduction of associated receptors by dephosphorylation of their downstream effectors. Plays a role in immune response, of T cells, natural killer (NK) and neutrophils (PubMed:18424730, PubMed:23696226). Upon TCR/CD3 complex stimulation, inhibits TCR-mediated cytotoxicity by blocking granule exocytosis by mediating homophilic binding to adjacent cells, allowing interaction with and phosphorylation by LCK and interaction with the TCR/CD3 complex which recruits PTPN6 resulting in dephosphorylation of CD247 and ZAP70 (PubMed:18424730). Also inhibits T cell proliferation and cytokine production through inhibition of JNK cascade and plays a crucial role in regulating autoimmunity and anti-tumor immunity by inhibiting T cell through its interaction with HAVCR2 (PubMed:25363763). Upon natural killer (NK) cells activation, inhibit KLRK1-mediated cytolysis of CEACAM1-bearing tumor cells by trans-homophilic interactions with CEACAM1 on the target cell and lead to cis-interaction between CEACAM1 and KLRK1, allowing PTPN6 recruitment and then VAV1 dephosphorylation (PubMed:23696226). Upon neutrophils activation negatively regulates IL1B production by recruiting PTPN6 to a SYK-TLR4-CEACAM1 complex, that dephosphorylates SYK, reducing the production of reactive oxygen species (ROS) and lysosome disruption, which in turn, reduces the activity of the inflammasome. Downregulates neutrophil production by acting as a coinhibitory receptor for CSF3R by downregulating the CSF3R-STAT3 pathway through recruitment of PTPN6 that dephosphorylates CSF3R (By similarity). Also regulates insulin action by promoting INS clearance and regulating lipogenesis in liver through regulating insulin signaling (By similarity). Upon INS stimulation, undergoes phosphorylation by INSR leading to INS clearance by increasing receptor-mediated insulin endocytosis. This inernalization promotes interaction with FASN leading to receptor-mediated insulin degradation and to reduction of FASN activity leading to negative regulation of fatty acid synthesis. INSR-mediated phosphorylation also provokes a down-regulation of cell proliferation through SHC1 interaction resulting in decrease coupling of SHC1 to the MAPK3/ERK1-MAPK1/ERK2 and phosphatidylinositol 3-kinase pathways (By similarity). Functions as activator in angiogenesis by promoting blood vessel remodeling through endothelial cell differentiation and migration and in arteriogenesis by increasing the number of collateral arteries and collateral vessel calibers after ischemia. Also regulates vascular permeability through the VEGFR2 signaling pathway resulting in control of nitric oxide production (By similarity). Downregulates cell growth in response to EGF through its interaction with SHC1 that mediates interaction with EGFR resulting in decrease coupling of SHC1 to the MAPK3/ERK1-MAPK1/ERK2 pathway (By similarity). Negatively regulates platelet aggregation by decreasing platelet adhesion on type I collagen through the GPVI-FcRgamma complex (By similarity). Inhibits cell migration and cell scattering through interaction with FLNA; interfers with the interaction of FLNA with RALA (PubMed:16291724). Mediates bile acid transport activity in a phosphorylation dependent manner (By similarity). Negatively regulates osteoclastogenesis (By similarity).Cell adhesion protein that mediates homophilic cell adhesion in a calcium-independent manner (By similarity). Promotes populations of T cells regulating IgA production and secretion associated with control of the commensal microbiota and resistance to enteropathogens (By similarity).
Domains: ig (PF00047), V-set (PF07686), Ig_2 (PF13895)

Associated metabolites
Bile acid

Gene Ontology
Biological process: regulation of cell growth; cellular response to insulin stimulus; negative regulation of fatty acid biosynthetic process; cell adhesion; bile acid and bile salt transport; blood vessel development; angiogenesis; leukocyte migration; regulation of cell migration; negative regulation of T cell receptor signaling pathway; regulation of phosphatidylinositol 3-kinase cascade; cell migration; integrin-mediated signaling pathway; common myeloid progenitor cell proliferation; positive regulation of vasculogenesis; negative regulation of vascular permeability; negative regulation of T cell mediated cytotoxicity; negative regulation of protein kinase activity; regulation of ERK1 and ERK2 cascade; homophilic cell adhesion; neutrophil degranulation; cell-cell adhesion via plasma-membrane adhesion molecules; granulocyte colony-stimulating factor signaling pathway; insulin catabolic process; insulin receptor internalization; negative regulation of cytotoxic T cell degranulation; negative regulation of granulocyte differentiation; negative regulation of hepatocyte proliferation; negative regulation of interleukin-1 production; negative regulation of lipid biosynthetic process; negative regulation of natural killer cell mediated cytotoxicity directed against tumor cell target; negative regulation of platelet aggregation; regulation of blood vessel remodeling; regulation of endothelial cell differentiation; regulation of endothelial cell migration; regulation of epidermal growth factor receptor signaling pathway; regulation of homophilic cell adhesion; regulation of sprouting angiogenesis; wound healing, spreading of cells
Cellular component: integral to membrane; extracellular vesicular exosome; plasma membrane; membrane; integral to plasma membrane; cell surface; cell junction; apical plasma membrane; microvillus membrane; transport vesicle membrane; cell-cell junction; adherens junction; lateral plasma membrane; basal plasma membrane; tertiary granule membrane; specific granule membrane
Molecular function: protein homodimerization activity; identical protein binding; calmodulin binding; bile acid transmembrane transporter activity; actin binding; protein dimerization activity; kinase binding; filamin binding; protein phosphatase binding; protein tyrosine kinase binding

References
PMID 19159218, PMID 15489334, PMID 16335952, PMID 15057824, PMID 21269460, PMID 24275569, PMID 11501563, PMID 11994468, PMID 15467833, PMID 23696226, PMID 25363763, PMID 2537311, PMID 2457922, PMID 2025273, PMID 8018919, PMID 8055923, PMID 7628460, PMID 7478590, PMID 10436421, PMID 14522961, PMID 16246332, PMID 16291724, PMID 18424730, PMID 26483485, PMID 16929097